Possible Homo sapiens genes, matched automatically to the figure's text: APC, PTTG1, ADCY10

Caption: Figure 1. Schematic of the spindle assembly checkpoint pathway. The spindle assembly checkpoint (SAC) controls cell cycle progression during mitosis and meiosis. The anaphase-promoting complex/cyclosome (APC/C) promotes anaphase onset by targeting cyclin B and securin for degradation by the proteasome. If chromosomes are not attached to microtubules, then the SAC inhibits the APC/C and the cell delays anaphase onset to provide more time for proper attachment of kinetochores to microtubules.
Paper: New evidence that SAC can tolerate misaligned chromosomes in mouse oocytes. Silvia Polakova, et al. Cell Cycle. 2012 Sep 15;11(18):3357-3357. PMC3466543
Pathway figure: New evidence that SAC can tolerate misaligned chromosomes in mouse oocytes
